Relations of Homo sapiens MIR4660 in Comparative Toxicogenomics Database, through Pathway Commons

MIR4660 is affected by sodium arsenite [PMID 34032870].